NMDA receptor_2D
Type: complex
Organism: Homo sapiens
Identifier: SIGNOR-C350
Members: GRIN2D, GRIN1

Targets:
NMDA receptor_2D (complex) up-regulates Excitatory_synaptic_transmission (phenotype) (indirect). PMID 24564659
NMDA receptor_2D (complex) up-regulates the activity of CAMK2A by binding. PMID 11052931
NMDA receptor_2D (complex) up-regulates the activity of DLG4 by binding. PMID 11052931
NMDA receptor_2D (complex) up-regulates the quantity of CTTN by relocalization. PMID 14684878
NMDA receptor_2D (complex) up-regulates the quantity of calcium(2+) (small molecule) by relocalization. PMID 30037851